MNXR119452: reaction in the MetaNetX namespace

Reaction: an [N-terminal E2 ubiquitin-conjugating enzyme]-L-cysteine (MNXM148057) + an N-terminal-monoubiquitinyl-[protein] (MNXM148064) + H(+) (MNXM1) = an [N-terminal E2 ubiquitin-conjugating enzyme]-S-ubiquitinyl-L-cysteine (MNXM148073) + N-terminal L-alpha-amino-acid residue (MNXM729029)
Mass and charge balanced.
Compounds:
- an [N-terminal E2 ubiquitin-conjugating enzyme]-L-cysteine (MNXM148057; metacycM:N-terminal-specific-UCP-E2-L-cysteine), C3H5NOS*2, charge 0, SMILES [*]N[C@@H](CS)C([*])=O
- an N-terminal-monoubiquitinyl-[protein] (MNXM148064; metacycM:N-terminal-ubiquitinyl-proteins), C4H5N2O2*3, charge 0, SMILES [*]NCC(=O)N[C@@H]([*])C([*])=O
- H(+) (MNXM1; mnx:PROTON), H, charge 1, SMILES [H+]
- an [N-terminal E2 ubiquitin-conjugating enzyme]-S-ubiquitinyl-L-cysteine (MNXM148073; metacycM:S-ubi-N-term-specific-UCP-E2-L-cysteine), C5H7N2O2S*3, charge 0, SMILES [*]NCC(=O)SC[C@H](N[*])C([*])=O
- N-terminal L-alpha-amino-acid residue (MNXM729029; chebi:78597), C2H4NO*2, charge 1, SMILES [*]C(=O)[C@H]([*])[NH3+]

The same reaction in each source database:
- MetaCyc RXN-15564: an [N-terminal E2 ubiquitin-conjugating enzyme]-S-ubiquitinyl-L-cysteine + an N-terminal amino acyl-[protein] => an [N-terminal E2 ubiquitin-conjugating enzyme]-L-cysteine + an N-terminal-monoubiquitinyl-[protein] + H+
